Pathway figure: Possible targets of the androgen pathway for severe acute respiratory syndrome coronavirus 2 (SARS-CoV-2) prophylaxis and adjuvant therapy
Paper: Androgenetic alopecia present in the majority of patients hospitalized with COVID-19: The “Gabrin sign”. Carlos Gustavo Wambier, et al. J Am Acad Dermatol. 2020 Aug;83(2):680-682. PMC7242206, F2
Text mining of the figure suggests these Homo sapiens genes: AR, ACE2, ACE, TMPRSS2

Caption: Possible targets of the androgen pathway for severe acute respiratory syndrome coronavirus 2 (SARS-CoV-2) prophylaxis and adjuvant therapy. Antiandrogen therapies include gonadotropin-releasing hormone (GnRH) analogs (degarelix, goserelin, leuprolide, leuprorelin, nafarelin), which stop luteinizing hormone (LH) secretion and induce chemical castration. Testosterone is regarded as the main androgen hormone, and its production is inhibited by ketoconazole, an inhibitor of steroidogenesis. Dutasteride and finasteride, 5-α-reductase inhibitors, target synthesis of dihydrotestosterone, the most potent intrinsic androgen hormone. Androgen receptor inhibitors may be steroidal (abiraterone, cyproterone, nomegestrol, or spironolactone), or nonsteroidal (apalutamide, bicalutamide, darolutamide, enzalutamide, flutamide, or nilutamide). Transmembrane protease, serine 2 (TMPRSS2) blockers include bromhexine, camostat, and nafamostat. ACE, Angiotensin converting enzyme.
